Organism: Streptococcus pneumoniae SP9-BS68
Source: Abasy Atlas

Targets (2):
- CGSSp9BS68_11195, maltodextrin phosphorylase
- CGSSp9BS68_11190, 4-alpha-glucanotransferase

Regulon: CGSSp9BS68_11165 regulon
